cannabidiol hydroxyquinone
Homo sapiens, Comparative Toxicogenomics Database, MeSH C073718

Cannabidiol hydroxyquinone results in decreased expression of mRNA:
- CCL2, PLA2G4C, VWF (PMID 16571653)

Cannabidiol hydroxyquinone results in decreased activity of protein:
- CYP1A1 (PMID 24667653)
- TOP2A (PMID 17237277)
- TOP2B (PMID 29272108)

Cannabidiol hydroxyquinone results in increased expression of mRNA:
- MMP1, PTGS2, TNFRSF11B (PMID 16571653)

Interactions in context:
- cannabidiol hydroxyquinone inhibits the reaction [TOP2B protein results in increased hydrolysis of Adenosine Triphosphate] (PMID 29272108)

Effects on cell and tissue processes:
- cannabidiol hydroxyquinone inhibits the reaction [TOP2A protein results in increased DNA topological change], in Eukaryotic Cells (PMID 29272108)
- cannabidiol hydroxyquinone inhibits the reaction [TOP2B protein results in increased DNA topological change], in Eukaryotic Cells (PMID 29272108)
